Organism: Medicago truncatula (Barrel medic) (Medicago tribuloides)

Member: Flavonoid 3-O-glucosyltransferase, gene UGT78G1, UniProt A6XNC6, EC 2.4.1.-
  Function: Catalyzes the glycosylation of flavonoids at the 3-O-position. Glycosylates the 7-O-position if the 3-O-position is not available. Also able to perform 3-O-glycosylation of anthocyanidins.

Pathway: flavonoid biosynthesis (secondary metabolite biosynthesis) in Medicago truncatula (Barrel medic) (Medicago tribuloides).
